Cell type: Leaf stomatal pore, tissue not stated
Species: Oryza sativa
Database: GreenCells
Tissue: tissue not stated

Published markers (1):
- LOC_Os12g02870: -; PCMDB
